Organism: Homo sapiens

Steps:

(1) Lyase process
3-Methyl-glutaconyl-CoA + H2O <=> (S)-3-Hydroxy-3-methyl-glutaryl-CoA
Takes place in: cell
Catalysed by: AUH
Where:
  3-Methyl-glutaconyl-CoA = trans-3-methylglutaconyl-CoA
  (S)-3-Hydroxy-3-methyl-glutaryl-CoA = (3S)-3-hydroxy-3-methylglutaryl-CoA

Genes (1): AUH

These steps make up the pathway: (S)-3-Hydroxy-3-methyl-glutaryl-CoA = 3-Methyl-glutaconyl-CoA + H2O ( Valine,Leucine and Isoleucine degradation )
INOH (Pathway Commons 12) MI0032829